LPS lipid A biosynthesis in Rickettsia peacockii (strain Rustic)

Class: Bacterial outer membrane biogenesis

Member: UDP-3-O-acylglucosamine N-acyltransferase, gene lpxD (RPR_00045), UniProt C4K0C3, EC 2.3.1.191
  a UDP-3-O-[(3R)-3-hydroxyacyl]-alpha-D-glucosamine + a (3R)-hydroxyacyl-[ACP] = a UDP-2-N,3-O-bis[(3R)-3-hydroxyacyl]-alpha-D-glucosamine + holo-[ACP] + H(+) [RHEA:53836]
  Evidence for the pathway: by sequence model
